Causal activity model. Organism: Mus musculus.

1. activity of Fabp1 [mutant phenotype: PMID 23401290]
   is causally upstream of or within step 2 (connective tissue replacement) [mutant phenotype: PMID 23401290]

2. connective tissue replacement
   occurs in: liver [PMID 23401290]

3. activity of Fabp1 [mutant phenotype: PMID 23401290]
   is causally upstream of or within step 4 (lipid metabolic process) [mutant phenotype: PMID 23401290]

4. lipid metabolic process
   occurs in: hepatic stellate cell [PMID 23401290]

5. activity of Fabp1 [mutant phenotype: PMID 23401290]
   is causally upstream of or within hepatic stellate cell activation [mutant phenotype: PMID 23401290]

6. activity of Fabp1 [mutant phenotype: PMID 23401290]
   is causally upstream of or within gene expression [mutant phenotype: PMID 23401290]

7. activity of Fabp1 [direct assay: PMID 23401290]
   is causally upstream of or within triglyceride metabolic process [direct assay: PMID 23401290]

8. activity of Fabp1 [direct assay: PMID 23401290]
   is causally upstream of or within fatty acid metabolic process [direct assay: PMID 23401290]

9. activity of Fabp1 [mutant phenotype: PMID 23401290]
   is causally upstream of or within step 10 (response to food) [mutant phenotype: PMID 23401290]

10. response to food
   high fat diet supplemented with trans-fatty acids and fructose
Other statements:
- Fabp1
- hepatic stellate cell
- lipid metabolic process
- molecular_function

Gene products: Fabp1

Model: Fabp1 mouse PMID:23401290